SPINK9: pathway-derived functional interactions
Reactome functional interaction network. Organism: Homo sapiens.

SPINK9 is functionally linked, without direction, to [same complex, shared input] KLK5.